Reaction catalysed:
- CDP-ethanolamine + a 1,2-diacyl-sn-glycerol = a 1,2-diacyl-sn-glycero-3-phosphoethanolamine + CMP + H(+)
Rhea reactions: CDP-ethanolamine + a 1,2-diacyl-sn-glycerol = a 1,2-diacyl-sn-glycero-3-phosphoethanolamine + CMP + H(+) (RHEA:32943); a 1-O-(1Z-alkenyl)-2-acyl-sn-glycerol + CDP-ethanolamine = a 1-O-(1Z-alkenyl)-2-acyl-sn-glycero-3-phosphoethanolamine + CMP + H(+) (RHEA:36215)
Cofactors recorded on its proteins: Mg(2+) (13), Mn(2+) (12)
Pathways recorded on its proteins:
- Phospholipid metabolism; phosphatidylethanolamine biosynthesis; phosphatidylethanolamine from ethanolamine (13)
- Phospholipid metabolism; phosphatidylcholine biosynthesis; phosphatidylcholine from phosphocholine (9)

Swiss-Prot proteins (13 in 10 organisms):
- Arabidopsis thaliana (Mouse-ear cress): AAPT1 (O82567), AAPT2 (O82568)
- Bos taurus (Bovine): SELENOI (Q17QM4)
- Gallus gallus (Chicken): CEPT1 (Q5ZKD1)
- Homo sapiens (Human): CEPT1 (Q9Y6K0), SELENOI (Q9C0D9)
- Mus musculus (Mouse): Cept1 (Q8BGS7), Selenoi (Q80TA1)
- Pongo abelii (Sumatran orangutan) (Pongo pygmaeus abelii): SELENOI (Q5NV96)
- Rattus norvegicus (Rat): Cept1 (Q6AXM5)
- Saccharomyces cerevisiae (strain ATCC 204508 / S288c) (Baker's yeast): EPT1 (P22140)
- Xenopus laevis (African clawed frog): cept1 (Q7ZYQ3)
- Xenopus tropicalis (Western clawed frog) (Silurana tropicalis): cept1 (Q28H54)

This is EC 2.7.8.1, ethanolaminephosphotransferase.
Class: Transferases (EC 2.-.-.-) > Transferring phosphorus-containing groups (EC 2.7.-.-) > Transferases for other substituted phosphate groups (EC 2.7.8.-)
